Organism: Schistosoma mansoni (Blood fluke)

Member: Triosephosphate isomerase, gene TPI, UniProt P48501, EC 5.3.1.1
  D-glyceraldehyde 3-phosphate = dihydroxyacetone phosphate [RHEA:18585]
  Location: Cytoplasm
  Function: Antigen to the host M.1 monoclonal antibody.

Pathway: gluconeogenesis (carbohydrate biosynthesis) in Schistosoma mansoni (Blood fluke).
